1-organyl-2-acyl-sn-glycero-3-phosphocholine:1-organyl-2-lyso-sn-glycero-3-phosphoethanolamine acyltransferase (CoA-dependent)
KEGG reaction R04721

Equation:
1-Radyl-2-acyl-sn-glycero-3-phosphocholine + 1-Alkyl-2-lyso-sn-glycero-3-phosphoethanolamine <=> 1-Alkyl-2-acylglycerophosphoethanolamine + 1-Organyl-2-lyso-sn-glycero-3-phosphocholine

Compounds:
1-Organyl-2-lyso-sn-glycero-3-phosphocholine (C04317, C8H20NO6PR)
1-Alkyl-2-acylglycerophosphoethanolamine (C04475, C6H12NO7PR2)
1-Alkyl-2-lyso-sn-glycero-3-phosphoethanolamine (C05209, C5H13NO6PR)
1-Radyl-2-acyl-sn-glycero-3-phosphocholine (C05212, C9H19NO7PR2)

Substrate-product pairs:
1-Organyl-2-lyso-sn-glycero-3-phosphocholine / 1-Radyl-2-acyl-sn-glycero-3-phosphocholine (RC00037)
1-Alkyl-2-acylglycerophosphoethanolamine / 1-Alkyl-2-lyso-sn-glycero-3-phosphoethanolamine (RC00037)

Enzymes:
glycerophospholipid acyltransferase (CoA-dependent) (EC 2.3.1.148)

Cross-references:
RHEA: 20975
